Reaction: NAD+ + H2O + Acetaldehyde <-> NADH + H+ + Acetate (SABIO-RK) (part 2 of 2)

Homo sapiens: aldehyde dehydrogenase (NAD+) (EC 1.2.1.3), ALDH2 (P05091). Source: Kinetics and Specificity of Human Liver Aldehyde Dehydrogenases toward Aliphatic, Aromatic, and Fused Polycyclic Aldehydes (PMID 8605195).
  forward direction; tissue liver; pH 9.5, 25 °C; Km(Acetaldehyde) 2e-07 ± 2e-08 M, kcat 19.67 ± 1.333 s^-1
Homo sapiens: aldehyde dehydrogenase (NAD+) (EC 1.2.1.3), ADH1A (P07327). Source: Human aldehyde dehydrogenase: kinetic identification of the isozyme for which biogenic aldehydes and acetaldehyde compete (PMID 3526948).
  forward direction; tissue liver; rate law Michaelis-Menten; pH 7, 25 °C; Vmax 3.333e-06 mol s^-1 g^-1, concentration(NAD+) 0.0005 M, Km(Acetaldehyde) 4.8e-05 M
Homo sapiens: aldehyde dehydrogenase (NAD+) (EC 1.2.1.3), ALDH9A1 (P49189). Source: Human aldehyde dehydrogenase. Activity with aldehyde metabolites of monoamines, diamines, and polyamines (PMID 2071588).
  forward direction; tissue liver; rate law Michaelis-Menten; pH 7, 25 °C; kcat/Km(Acetaldehyde) 0.08333 l g^-1 s^-1, concentration(NAD+) 0.0005 M, Km(Acetaldehyde) 5.7e-05 ± 1.1e-05 M, kcat 4.833e-06 ± 5e-07 mol s^-1 g^-1
Homo sapiens: aldehyde dehydrogenase (NAD+) (EC 1.2.1.3), ALDH9A1 (P49189). Source: Human aldehyde dehydrogenase. Purification and characterization of a third isozyme with low Km for gamma-aminobutyraldehyde (PMID 2925663).
  forward direction; tissue liver; rate law Michaelis-Menten; pH 7.4; Vmax 4.667e-06 mol s^-1 g^-1, Km(Acetaldehyde) 5.04e-05 M, concentration(Acetaldehyde) 1.8e-05 to 0.000297 M, concentration(NAD+) 0.0005 M
  forward direction; tissue liver; rate law Michaelis-Menten; pH 7.4; concentration(NAD+) 0.0005 M, Km(Acetaldehyde) 4.03e-05 M, Vmax 3.333e-06 mol s^-1 g^-1, concentration(Acetaldehyde) 1.8e-05 to 0.000297 M
Homo sapiens: aldehyde dehydrogenase (NAD+) (EC 1.2.1.3), ALDH9A1 (P49189). Source: Kinetic and structural analysis of human ALDH9A1 (PMID 30914451).
  forward direction; rate law Michaelis-Menten; recombinant; 30 °C; concentration(Acetaldehyde) 0 to 0.001 M, Km(Acetaldehyde) 1.7e-05 ± 3e-06 M, Vmax 8e-07 ± 1e-07 mol s^-1 g^-1, concentration(NAD+) 0.001 M
Homo sapiens: aldehyde dehydrogenase (NAD+) (EC 1.2.1.3), ALDH9A1 (P49189). Source: Aldehyde dehydrogenase from adult human brain that dehydrogenates gamma-aminobutyraldehyde: purification, characterization, cloning and distribution (PMID 8645224).
  forward direction; tissue brain; rate law Michaelis-Menten; pH 7.4, 25 °C; concentration(NAD+) 0.0005 M, Km(Acetaldehyde) 4e-05 M
  forward direction; tissue brain; rate law Michaelis-Menten; pH 8, 37 °C; concentration(Acetaldehyde) 2e-06 M, Km(NAD+) 4e-06 M
  forward direction; tissue brain; rate law Michaelis-Menten; pH 8, 37 °C; concentration(NAD+) 0.0025 M, Km(Acetaldehyde) 2.2e-05 M
Homo sapiens: retinal dehydrogenase (EC 1.2.1.36), ALDH1A1 (P00352). Source: Isolation and characterization of aldehyde dehydrogenase isozymes from usual and atypical human livers (PMID 6189823).
  forward direction; tissue liver
  forward direction; tissue liver; pH 7.5, 25 °C; concentration(NAD+) 0.0002 M, Km(Acetaldehyde) 2.2e-05 M, Km(NAD+) 5e-06 M, concentration(Acetaldehyde) 0.001 M
Homo sapiens: retinal dehydrogenase (EC 1.2.1.36), ALDH1A1 (P00352). Source: Human ocular aldehyde dehydrogenase isozymes: distribution and properties as major soluble proteins in cornea and lens (PMID 9723161).
  forward direction; tissue cornea; pH 8.5; kcat 0.27 s^-1, Km(Acetaldehyde) 0.000117 M
Homo sapiens: long-chain-aldehyde dehydrogenase (EC 1.2.1.48). Source: Human liver fatty aldehyde dehydrogenase: microsomal localization, purification, and biochemical characterization (PMID 9133646).
  forward direction; tissue liver; pH 9.8, 37 °C; concentration(unknown compound) 0.01 mg/ml, concentration(NAD+) 0.0015 M, Vmax 3.333e-05 mol s^-1 g^-1, Vmax/Km(Acetaldehyde) 0.1667 l g^-1 s^-1, Km(Acetaldehyde) 0.0025 M
Homo sapiens: aldehyde dehydrogenase [NAD(P)+] (EC 1.2.1.5). Source: Identification and characterization of a novel class 3 aldehyde dehydrogenase overexpressed in a human breast adenocarcinoma cell line exhibiting oxazaphosphorine-specific acquired resistance (PMID 8328987).
  forward direction; tissue placenta
  values for wildtype ALDH class 3, pH 8.1, 37.0 °C: Km(Acetaldehyde) 0.08 M
Homo sapiens: aldehyde dehydrogenase [NAD(P)+] (EC 1.2.1.5), ALDH3A1 (P30838). Source: Identification and characterization of a novel class 3 aldehyde dehydrogenase overexpressed in a human breast adenocarcinoma cell line exhibiting oxazaphosphorine-specific acquired resistance (PMID 8328987).
  forward direction; tissue gastric mucosa; rate law Michaelis-Menten; pH 8.1, 37 °C; Vmax 0.0003417 mol s^-1 g^-1, concentration(NAD+) 0.001 M, Vmax/Km(Acetaldehyde) 0.005 l g^-1 s^-1, Km(Acetaldehyde) 0.08 M, specific enz. activity 4.01e-08 mol s^-1 g^-1, concentration(Acetaldehyde) 0.004 to 0.2 M
Homo sapiens: aldehyde dehydrogenase [NAD(P)+] (EC 1.2.1.5), ALDH3A1 (P30838). Source: Human ocular aldehyde dehydrogenase isozymes: distribution and properties as major soluble proteins in cornea and lens (PMID 9723161).
  forward direction; tissue cornea; pH 8.5; kcat 36 s^-1, Km(Acetaldehyde) 0.067 M
Homo sapiens: L-glutamate gamma-semialdehyde dehydrogenase (EC 1.2.1.88).
  forward direction; rate law Michaelis-Menten; pH 7, 25 °C; concentration(Acetaldehyde) 0.0006 to 0.015 M, Vmax/Km(Acetaldehyde) 0.003667 l g^-1 s^-1, Vmax 1.833e-05 mol s^-1 g^-1, Km(Acetaldehyde) 0.005 M, concentration(NAD+) 0.0005 M
  forward direction; rate law Michaelis-Menten; pH 8.5, 25 °C; Vmax/Km(Acetaldehyde) 0.008 l g^-1 s^-1, concentration(Acetaldehyde) 0.0006 to 0.015 M, Km(Acetaldehyde) 0.0023 M, concentration(NAD+) 0.0005 M, Vmax 1.833e-05 mol s^-1 g^-1
  forward direction; rate law Michaelis-Menten; pH 7, 25 °C; Km(NAD+) 4.1e-05 M, Vmax 1.35e-05 mol s^-1 g^-1, concentration(Acetaldehyde) 0.015 M, concentration(NAD+) 3e-05 to 0.0005 M
  forward direction; rate law Michaelis-Menten; pH 8.5, 25 °C; concentration(NAD+) 3e-05 to 0.0005 M, Vmax 1.317e-05 mol s^-1 g^-1, Km(NAD+) 1.5e-05 M, concentration(Acetaldehyde) 0.015 M
Mus musculus: aldehyde dehydrogenase (NAD+) (EC 1.2.1.3).
  forward direction; rate law Michaelis-Menten; pH 7.2, 30 °C; concentration(NAD+) 0.001 M, concentration(Acetaldehyde) 1e-05 to 0.0003 M, Km(Acetaldehyde) 3e-05 M
  forward direction; rate law Michaelis-Menten; pH 7.2, 30 °C; concentration(NAD+) 0.001 M, concentration(Acetaldehyde) 0.0003 to 0.01 M, Km(Acetaldehyde) 0.00033 M
  forward direction; rate law Michaelis-Menten; pH 7.2, 30 °C; concentration(Acetaldehyde) 0.01 M, Km(NAD+) 3.9e-05 M
  forward direction; rate law Michaelis-Menten; pH 7.2, 30 °C; concentration(Acetaldehyde) 0.0001 M, Km(NAD+) 4e-05 M
  forward direction; rate law Michaelis-Menten; pH 7.2, 30 °C; concentration(NAD+) 0.001 M, concentration(Acetaldehyde) 2e-06 to 7.5e-05 M, Km(Acetaldehyde) 1e-05 M
  forward direction; rate law Michaelis-Menten; pH 7.2, 30 °C; concentration(NAD+) 0.001 M, concentration(Acetaldehyde) 7.5e-05 to 0.01 M, Km(Acetaldehyde) 0.0001 M
Mus musculus: aldehyde dehydrogenase (NAD+) (EC 1.2.1.3). Source: Mouse mitochondrial aldehyde dehydrogenase isozymes: purification and molecular properties (PMID 3996732).
  forward direction; tissue liver; rate law Michaelis-Menten; pH 7.25, 30 °C; Km(Acetaldehyde) 0.0014 M, concentration(Acetaldehyde) 0 to 0.01 M, Vmax 1.833e-05 mol s^-1 g^-1, concentration(NAD+) 0.001 M
  forward direction; tissue liver; rate law Michaelis-Menten; pH 7.25, 30 °C; concentration(NAD+) 0 to 0.001 M, Km(NAD+) 2.9e-05 M, Vmax 1.833e-05 mol s^-1 g^-1, concentration(Acetaldehyde) 0.01 M
  forward direction; tissue liver; rate law Michaelis-Menten; pH 7.25, 30 °C; concentration(Acetaldehyde) 0 to 0.01 M, Vmax 1.833e-05 mol s^-1 g^-1, Km(Acetaldehyde) 0.00078 M, concentration(NAD+) 0.001 M
  forward direction; tissue liver; rate law Michaelis-Menten; pH 7.25, 30 °C; concentration(Acetaldehyde) 0.01 M, concentration(NAD+) 0 to 0.001 M, Km(NAD+) 1e-05 M, Vmax 1.833e-05 mol s^-1 g^-1
  forward direction; tissue liver; rate law Michaelis-Menten; pH 9.5, 30 °C; Km(Acetaldehyde) 2e-07 M, concentration(NAD+) 0.001 M, Vmax 4.667e-05 mol s^-1 g^-1, concentration(Acetaldehyde) 0 to 0.0001 M
  forward direction; tissue liver; rate law Michaelis-Menten; pH 9.5, 30 °C; concentration(Acetaldehyde) 0.0001 M, concentration(NAD+) 0 to 0.001 M, Vmax 4.667e-05 mol s^-1 g^-1, Km(NAD+) 0.00042 M
  forward direction; tissue liver; inhibited by Disulfiram; Vmax 1.833e-05 mol s^-1 g^-1, concentration(NAD+) 0.001 M, concentration(Acetaldehyde) 0.01 M, concentration(Disulfiram) 0 to 0.0001 M, IC50(Disulfiram) 1.3e-05 M
  forward direction; tissue liver; inhibited by Disulfiram; concentration(Disulfiram) 0 to 0.0001 M, concentration(NAD+) 0.001 M, concentration(Acetaldehyde) 0.0001 M, IC50(Disulfiram) 1e-07 M, Vmax 4.667e-05 mol s^-1 g^-1
  forward direction; tissue liver; inhibited by Disulfiram; concentration(NAD+) 0.001 M, concentration(Acetaldehyde) 0.0001 M, Vmax 4.667e-05 mol s^-1 g^-1, IC50(Disulfiram) 2.5e-06 M, concentration(Disulfiram) 0 to 0.0001 M
Rattus norvegicus: With NAD(+) or NADP(+) as acceptor (EC 1.2.1), Q7M053. Source: Purification and characterization of a rat brain aldehyde dehydrogenase able to metabolize gamma-aminobutyraldehyde to gamma-aminobutyric acid (PMID 2375753).
  forward direction; tissue brain; rate law Michaelis-Menten; recombinant; pH 8, 37 °C; concentration(NAD+) 0.0025 M, concentration(Acetaldehyde) 2.2e-05 to 0.002 M, Km(Acetaldehyde) 2e-05 M, Vmax/Km(Acetaldehyde) 0.2 l g^-1 s^-1, Vmax 4.133e-06 mol s^-1 g^-1
  forward direction; tissue brain; rate law Michaelis-Menten; recombinant; pH 8, 37 °C; concentration(Acetaldehyde) 2e-06 M, concentration(NAD+) 0.066 to 2 M, Km(NAD+) 8.69e-05 M, Vmax 3.45e-06 mol s^-1 g^-1, Vmax/Km(NAD+) 0.04 l g^-1 s^-1
Rattus norvegicus: aldehyde dehydrogenase (NAD+) (EC 1.2.1.3).
  forward direction; rate law Michaelis-Menten; pH 9, 37 °C; concentration(NAD+) 0.0005 M, Km(Acetaldehyde) 0.000102 M
  forward direction; rate law Michaelis-Menten; recombinant; pH 9, 37 °C; Km(Acetaldehyde) 0.000115 M, concentration(NAD+) 0.0005 M
  forward direction; rate law Michaelis-Menten; pH 9.6, 25 °C; Km(Acetaldehyde) 0.001971 M, Vmax 1.572e-05 mol s^-1 g^-1, concentration(NAD+) 0.001 M
  forward direction; rate law Michaelis-Menten; pH 7.4; Vmax/Km(Acetaldehyde) 0.1058 ± 0.009 l g^-1 s^-1, Km(Acetaldehyde) 1.47e-06 ± 1.1e-07 M, concentration(NAD+) 0.001 M, concentration(Acetaldehyde) 1e-06 to 0.0001 M, Vmax 1.547e-07 ± 1.267e-08 mol s^-1 g^-1
  forward direction; rate law Competitive inhibition; pH 7.4; concentration(4-Hydroxy-2-nonenal) 2.5e-07 to 5e-06 M, concentration(NAD+) 0.001 M, concentration(Acetaldehyde) 1e-06 to 0.0001 M, Ki(4-Hydroxy-2-nonenal) 4.8e-07 ± 2.4e-07 M
  forward direction; rate law Mixed inhibition; pH 7.4; Ki(4-Hydroxy-2-nonenal) 5.7e-07 M, concentration(NAD+) 0.001 M, concentration(4-Hydroxy-2-nonenal) 2.5e-07 to 5e-06 M, concentration(Acetaldehyde) 5e-06 to 0.0001 M
  forward direction; rate law Michaelis-Menten; pH 8.8, 23 °C; concentration(NAD+) 0.0005 M, concentration(unknown compound) 0.35 mg/ml, Vmax 4e-07 mol s^-1 g^-1, concentration(Acetaldehyde) 4e-05 to 0.008 M, Km(Acetaldehyde) 0 to 1e-05 M
  forward direction; rate law Michaelis-Menten; pH 8.8, 23 °C; Km(Acetaldehyde) 0.0009 M, concentration(unknown compound) 0.17 mg/ml, concentration(Acetaldehyde) 0.00045 to 0.009 M, concentration(NAD+) 0.0005 M
  forward direction; pH 8.8, 23 °C; concentration(Acetaldehyde) 5e-05 M, Km(NAD+) 2.4e-05 M, concentration(NAD+) 1e-05 to 0.005 M
Rattus norvegicus: aldehyde dehydrogenase (NAD+) (EC 1.2.1.3). Source: Aldehyde dehydrogenase from rat intestinal mucosa: purification and characterization of an isozyme with high affinity for gamma-aminobutyraldehyde (PMID 10467734).
  forward direction; tissue intestinal mucosa; pH 7.4, 37 °C; Vmax 0.0001217 ± 3.333e-05 M s^-1 g^-1, concentration(NAD+) 0.001 M, Km(Acetaldehyde) 5.4e-05 ± 6e-06 M, Vmax/Km(Acetaldehyde) 2.267 s^-1 g^-1, concentration(Acetaldehyde) 0.001 M
  forward direction; tissue intestinal mucosa; pH 7.4, 37 °C; Km(Acetaldehyde) 0.0069 ± 0.00082 M, concentration(NAD+) 0.001 M, concentration(Acetaldehyde) 0.001 M, Vmax/Km(Acetaldehyde) 0.55 s^-1 g^-1, Vmax 0.003757 ± 0.0003333 M s^-1 g^-1
Rattus norvegicus: aldehyde dehydrogenase (NAD+) (EC 1.2.1.3). Source: The subcellular distribution and properties of aldehyde dehydrogenases in rat liver (PMID 4149764).
  forward direction; tissue liver; rate law Michaelis-Menten; pH 8.8, 23 °C; concentration(Acetaldehyde) 0.00045 to 0.009 M, Km(Acetaldehyde) 0.0012 to 0.0017 M, Vmax 7.5e-07 mol s^-1 g^-1, concentration(NAD+) 0.0005 M, concentration(unknown compound) 0.34 mg/ml
  forward direction; tissue liver; pH 8.8, 23 °C; Km(NAD+) 3.5e-05 M, concentration(Acetaldehyde) 0.005 M, concentration(NAD+) 1e-05 to 0.005 M
Rattus norvegicus: aldehyde dehydrogenase (NAD+) (EC 1.2.1.3). Source: Rat liver aldehyde dehydrogenase. I. Isolation and characterization of four high Km normal liver isozymes (PMID 6480593).
  forward direction; tissue liver; rate law Michaelis-Menten; pH 8.5, 25 °C; Km(Acetaldehyde) 0.0024 M, concentration(NAD+) 0.001 M, Vmax 1.49e-05 mol s^-1 g^-1, concentration(Acetaldehyde) 0 to 0.005 M
  forward direction; tissue liver; concentration(NAD+) 0.001 M, concentration(Acetaldehyde) 0.005 M, Vmax 1.087e-05 mol s^-1 g^-1
  forward direction; tissue liver; concentration(NAD+) 0.001 M, Vmax 7.667e-06 mol s^-1 g^-1, concentration(Acetaldehyde) 0.005 M
  forward direction; tissue liver; concentration(Acetaldehyde) 0.005 M, Vmax 1.612e-05 mol s^-1 g^-1, concentration(NAD+) 0.001 M
Rattus norvegicus: aldehyde dehydrogenase (NAD+) (EC 1.2.1.3), Aldh1a7 (P13601). Source: Rat liver constitutive and phenobarbital-inducible cytosolic aldehyde dehydrogenases are highly homologous proteins that function as distinct isozymes (PMID 10998257).
  forward direction; tissue liver; rate law Michaelis-Menten; recombinant; pH 8.8, 24 °C; concentration(NAD+) 0.0005 M, concentration(unknown compound) 0.019 to 0.025 mg/ml, Km(Acetaldehyde) 0.0024 M, kcat 0.41 s^-1, kcat/Km(Acetaldehyde) 170 M^-1 s^-1
Rattus norvegicus: aldehyde dehydrogenase (NAD+) (EC 1.2.1.3), Aldh1a7 (P13601). Source: Effects of induction of rat liver cytosolic aldehyde dehydrogenase on the oxidation of biogenic aldehydes (PMID 2431694).
  forward direction; tissue liver; rate law Michaelis-Menten; pH 7.4, 37 °C; Km(Acetaldehyde) 0.0002 M
Rattus norvegicus: aldehyde dehydrogenase (NAD+) (EC 1.2.1.3), Aldh1a7 (P13601). Source: Partial purification and properties of a phenobarbital-induced aldehyde dehydrogenase of rat liver (PMID 66).
  forward direction; tissue liver; pH 8, 25 °C; Km(Acetaldehyde) 0.004 M, concentration(NAD+) 0.00133 M
Rattus norvegicus: aldehyde dehydrogenase (NAD+) (EC 1.2.1.3), Aldh1a1 (P51647). Source: Rat liver constitutive and phenobarbital-inducible cytosolic aldehyde dehydrogenases are highly homologous proteins that function as distinct isozymes (PMID 10998257).
  forward direction; tissue liver; rate law Michaelis-Menten; recombinant; pH 8.8, 24 °C; kcat/Km(Acetaldehyde) 3900 M^-1 s^-1, kcat 0.16 s^-1, Km(Acetaldehyde) 4.1e-05 M, concentration(NAD+) 0.0005 M, concentration(unknown compound) 0.013 to 0.025 mg/ml
  forward direction; tissue liver; inhibited by Disulfiram; concentration(Disulfiram) 4e-08 to 1e-06 M, concentration(Acetaldehyde) 0.001 M, IC50(Disulfiram) 1.5e-07 M, concentration(Enzyme) 0.023 mg/ml, concentration(NAD+) 0.0005 M
  forward direction; tissue liver; inhibited by S-Methyl-N,N-diethylthiocarbamate sulfoxide; concentration(Acetaldehyde) 0.001 M, concentration(S-Methyl-N,N-diethylthiocarbamate sulfoxide) 4e-08 to 1e-06 M, concentration(NAD+) 0.0005 M, concentration(Enzyme) 0.023 mg/ml, IC50(S-Methyl-N,N-diethylthiocarbamate sulfoxide) 2e-07 ± 4e-08 M
Rattus norvegicus: aldehyde dehydrogenase (NAD+) (EC 1.2.1.3), Aldh1a1 (P51647). Source: Involvement of serine 74 in the enzyme-coenzyme interaction of rat liver mitochondrial aldehyde dehydrogenase (PMID 8043582).
  forward direction; tissue liver; rate law Michaelis-Menten; recombinant; pH 7.4, 25 °C; Vmax/Km(Acetaldehyde) 23.33 l g^-1 s^-1, Vmax 9.35e-06 mol s^-1 g^-1, Km(Acetaldehyde) 4e-07 M
  forward direction; tissue liver; Km(Acetaldehyde) 2.7e-06 M, Vmax/Km(Acetaldehyde) 0.2333 l g^-1 s^-1, Vmax 6.167e-07 mol s^-1 g^-1
Rattus norvegicus: aldehyde dehydrogenase [NAD(P)+] (EC 1.2.1.5).
  forward direction; rate law Michaelis-Menten; pH 9.6, 25 °C; concentration(NAD+) 0.001 M, Km(Acetaldehyde) 0.01214 M, Vmax 1.645e-05 mol s^-1 g^-1
Rattus norvegicus: aldehyde dehydrogenase [NAD(P)+] (EC 1.2.1.5), Aldh3a1 (P11883). Source: Effects of induction of rat liver cytosolic aldehyde dehydrogenase on the oxidation of biogenic aldehydes (PMID 2431694).
  forward direction; tissue liver; rate law Michaelis-Menten; pH 7.4, 37 °C; Km(Acetaldehyde) 0.012 M
Saccharomyces cerevisiae: enzyme.
  forward direction
Saccharomyces cerevisiae: aldehyde dehydrogenase [NAD(P)+] (EC 1.2.1.5).
  forward direction; pH 8, 25 °C; concentration(K+) 0.2 M, Km(Acetaldehyde) 9e-06 M, concentration(NAD+) 0.001 M
Streptomyces cattleya: fluoroacetaldehyde dehydrogenase (EC 1.2.1.69), SCAT_0945 (F8JX40). Source: Isolation of an aldehyde dehydrogenase involved in the oxidation of fluoroacetaldehyde to fluoroacetate in Streptomyces cattleya (PMID 11571203).
  forward direction; rate law Michaelis-Menten; pH 9, 25 °C; concentration(Acetaldehyde) 5e-05 to 0.001 M, Vmax 2.15e-06 katal g^-1, concentration(NAD+) 0.001 M, Km(Acetaldehyde) 0.00081 M